Reaction: (+)-beta-caryophyllene hydrolase [cyclizing, (+)-caryolan-1-ol-forming]
KEGG reaction R09835

Equation
(+)-beta-Caryophyllene + H2O <=> (+)-Caryolan-1-ol

Compounds
- H2O (C00001, H2O)
- (+)-beta-Caryophyllene (C19973, C15H24)
- (+)-Caryolan-1-ol (C19974, C15H26O)

Substrate-product pairs
- (+)-beta-Caryophyllene / (+)-Caryolan-1-ol (RC02666)

Pathways
- Sesquiterpenoid and triterpenoid biosynthesis (map00909)

Enzymes
- (+)-caryolan-1-ol synthase (EC 4.2.1.138)

Orthologs
- (+)-beta-caryophyllene/(+)-caryolan-1-ol synthase (gcoA, K18111)

Cross-references
- RHEA: 31798
